L-valine biosynthesis

Organism: Arabidopsis thaliana
Source: AraCyc 15.0

Reactions in order:
1. H+ + 2 pyruvate => (S)-2-acetolactate + CO2 (EC 2.2.1.6; ACETOLACTSYN-RXN)
   enzyme: acetolactate synthase, encoded by AT2G31810.1, AT5G16290.1; evidence: computational
   enzyme: acetolactate synthase, encoded by AT3G48560.1; inhibited by L-isoleucine, L-valine, L-leucine; Km pyruvate 6330 µM; evidence: experimental, PMID 7767237, 16594052
2. (S)-2-acetolactate + NADPH + H+ => (2R)-2,3-dihydroxy-3-methylbutanoate + NADP+ (EC 1.1.1.86; ACETOLACTREDUCTOISOM-RXN)
   enzyme: ketol-acid reductoisomerase, encoded by AT3G58610.1; evidence: computational
3. (2R)-2,3-dihydroxy-3-methylbutanoate => 3-methyl-2-oxobutanoate + H2O (EC 4.2.1.9; DIHYDROXYISOVALDEHYDRAT-RXN)
   enzyme: dihydroxyacid dehydrogenase, encoded by AT3G23940.1; evidence: author statement
4. L-glutamate + 3-methyl-2-oxobutanoate <=> L-valine + 2-oxoglutarate (EC 2.6.1.42; BRANCHED-CHAINAMINOTRANSFERVAL-RXN)
   enzyme: branched-chain amino acid aminotransferase, encoded by Atbcat-2 (AT1G10070.1), Atbcat-3 (AT3G49680.1); located in chloroplast; evidence: experimental, PMID 12068099
   enzyme: branched-chain-amino-acid transaminase, encoded by Atbact-5 (AT5G65780.1); located in chloroplast; evidence: experimental, PMID 12068099
   enzyme: branched-chain-amino-acid transaminase, encoded by AT3G05190.1, AT5G27410.2; evidence: computational
   enzyme: branched-chain amino acid aminotransferase, encoded by Atbcat-1 (AT1G10060.2); located in mitochondrion; evidence: experimental, PMID 15821880, 12068099

Genes (11): AT2G31810, VAT1, CSR1, AT3G58610, AT3G23940, BCAT-2, ATBCAT-5, AT3G05190, BCAT3, AT5G27410, BCAT-1

Identifier: VALSYN-PWY
Pathway class: L-valine Biosynthesis
Part of: superpathway of branched chain amino acid biosynthesis; superpathway of isoleucine and valine biosynthesis
Linked pathways: 3-methyl-2-oxobutanoate -> L-leucine biosynthesis
Evidence: author statement, experimental
References: PMID 7767237, 16594052, 12068099

Summary:
All three branched-chain amino acids, leucine, isoleucine and valine, are essential amino acids, which human and animals must obtain from their diet. The biosynthesis pathways in plants are largely inferred from microbial pathways. Valine and leucine are both derived from pyruvate. Their biosynthesis shares the same initial steps. On the other hand, isoleucine is derived from threonine. However, the isoleucine biosynthesis pathway is almost parallel to valine biosynthesis, except for its first step which involves a threonine deaminase. These two pathways share four common enzymes, each enzyme has dual substrate specificity.

Many steps in the branched-chain amino acid biosynthesis pathways are commercially significant targets for herbicides. They include threonine deaminase, acetolactate synthase, and ketol-acid reductoisomerase. 

This pathway occurs in plastids.
